MNXR109124: reaction in the MetaNetX namespace

Reaction: 2 Reduced acceptor (MNXM1102419) + all-trans-zeta-carotene (MNXM726184) + 2 O2 (MNXM735438) = all-trans-lycopene (MNXM1364638) + 2 Acceptor (MNXM8975) + 4 H2O (WATER)
Not balanced or not checked.
Compounds:
- Reduced acceptor (MNXM1102419; keggC:C00030)
- all-trans-zeta-carotene (MNXM726184; chebi:28068), C40H60, charge 0, SMILES CC(C)=CCC/C(C)=C/CC/C(C)=C/C=C/C(C)=C/C=C/C=C(C)/C=C/C=C(\C)CC/C=C(\C)CCC=C(C)C
- O2 (MNXM735438; chebi:15379), O2, charge 0, SMILES O=O
- all-trans-lycopene (MNXM1364638; chebi:15948), C40H56, charge 0, SMILES CC(C)=CCC/C(C)=C/C=C/C(C)=C/C=C/C(C)=C/C=C/C=C(C)/C=C/C=C(C)/C=C/C=C(\C)CCC=C(C)C
- Acceptor (MNXM8975; keggC:C00028)
- H2O (WATER; mnx:WATER), H2O, charge 0, SMILES [H]O[H]

The same reaction in each source database:
- KEGG R04799: all-trans-zeta-Carotene + 2 Oxygen + 2 Reduced acceptor <=> Lycopene + 4 H2O + 2 Acceptor
